C2b-C4a:N2b+*-*+O4a:C1a-C1a
KEGG reaction class RC02541 (atom-type changes at the reaction centre, the different atoms and the matched atoms)

## Substrate-product pairs
* Acetaldehyde / Ethylnitronate

## Reactions
* Ethylnitronate + Oxygen + Reduced FMN <=> Acetaldehyde + Nitrite + FMN + H2O (R00025)

## Orthologs
* nitronate monooxygenase [EC:1.13.12.16] (K00459)
